Curated chemical-gene interactions, Comparative Toxicogenomics Database
Organism: Mus musculus

Interactions in context:
- [the compound co-treated with diethyl phthalate co-treated with Dibutyl Phthalate co-treated with butylbenzyl phthalate co-treated with Diethylhexyl Phthalate] results in decreased expression of CYP11A1 mRNA (PMID 35739735)
- [the compound co-treated with diethyl phthalate co-treated with Dibutyl Phthalate co-treated with butylbenzyl phthalate co-treated with Diethylhexyl Phthalate] results in increased expression of HSD3B1 mRNA (PMID 35739735)
- [the compound co-treated with diethyl phthalate co-treated with Dibutyl Phthalate co-treated with butylbenzyl phthalate co-treated with Diethylhexyl Phthalate] results in increased expression of SCARB1 mRNA (PMID 35739735)
- [the compound co-treated with diethyl phthalate co-treated with Dibutyl Phthalate co-treated with butylbenzyl phthalate co-treated with Diethylhexyl Phthalate] results in decreased expression of STAR mRNA (PMID 35739735)

Effects on cell and tissue processes:
- [the compound co-treated with diethyl phthalate co-treated with Dibutyl Phthalate co-treated with butylbenzyl phthalate co-treated with Diethylhexyl Phthalate] results in increased negative regulation of testosterone biosynthetic process, in Leydig Cells, Tumor Cells, Cultured (PMID 35739735)

Compound: dimethyl phthalate (MeSH C024629)
